Caption: Carbon quantum dots with the free carboxylic group preparation pathway.
Paper: Smart, Tunable CQDs with Antioxidant Properties for Biomedical Applications—Ecofriendly Synthesis and Characterization. Łukasz Janus, et al. Molecules. 2020 Feb;25(3):736. PMC7038191, Scheme 1
Pathway figure: Carbon quantum dots with the free carboxylic group preparation pathway
